SBML model, repository sybila/bn-ck-analysis: T-LGL Survival Network 2011 Reduced Network

Publication: PMID 22102804

The blood cancer T cell large granular lymphocyte (T-LGL) leukemia is a chronic disease characterized by a clonal proliferation of cytotoxic T cells. As no curative therapy is yet known for this disease, identification of potential therapeutic targets is of immense importance. In this paper, we perform a comprehensive dynamical and structural analysis of a network model of this disease. By employing a network reduction technique, we identify the stationary states (fixed points) of the system, representing normal and diseased (T-LGL) behavior, and analyze their precursor states (basins of attraction) using an asynchronous Boolean dynamic framework. This analysis identifies the T-LGL states of 54 components of the network, out of which 36 (67%) are corroborated by previous experimental evidence and the rest are novel predictions. We further test and validate one of these newly identified states experimentally. Specifically, we verify the prediction that the node SMAD is over-active in leukemic T-LGL by demonstrating the predominant phosphorylation of the SMAD family members Smad2 and Smad3. Our systematic perturbation analysis using dynamical and structural methods leads to the identification of 19 potential therapeutic targets, 68% of which are corroborated by experimental evidence. The novel therapeutic targets provide valuable guidance for wet-bench experiments. In addition, we successfully identify two new candidates for engineering long-lived T cells necessary for the delivery of virus and cancer vaccines. Overall, this study provides a bird's-eye-view of the avenues available for identification of therapeutic targets for similar diseases through perturbation of the underlying signal transduction network.

Compartments: cytosol

Species
- MCL1: symbol S_1; initial 0; levels 0-1. myeloid cell leukemia sequence 1 (BCL2-related) UniProt AccessionID: Q07820 For more info: http://www.ncbi.nlm.nih.gov/mesh/67579095
- SMAD : symbol S_2; initial 0; levels 0-1. small mothers against decapentaplegic 2 UniProt AccessionID: Q15796 small mothers against decapentaplegic 3 UniProt AccessionID: P84022 (MAPK Network [1]) SMAD family member 4 small mothers against decapentaplegic 4 9 UniProt AccessionID: Q13485 Gene Name: SMAD4 Gene ID: 408
- CREB: symbol S_3; initial 0; levels 0-1. cAMP responsive element binding protein 1 Cyclic AMP-responsive element-binding protein 1 UniProt ID: P16220 Gene Name: CREB1 Gene ID: 1385
- S1P: symbol S_4; initial 0; levels 0-1. Sphingosine-1-phosphate PubChem ID: 5283560 Molecular Formula: C18H38NO5P Molecular Weight: 379.471782
- FLIP : symbol S_5; initial 0; levels 0-1. FLICE inhibitory protein/ CASP8 and FADD-like apoptosis regulator For more info: http://www.ncbi.nlm.nih.gov/mesh/68053446
- CTLA4 : symbol S_6; initial 0; levels 0-1. cytotoxic T-lymphocyte-associated protein 4 UniProt AccessionID: P16410 Gene Name: CTLA4 Gene ID: 1493 For more info: http://www.ncbi.nlm.nih.gov/mesh/67556706
- IAP : symbol S_7; initial 0; levels 0-1. baculoviral IAP repeat-containing 2 (BIRC2) UniProt Accession ID: Q13490 baculoviral IAP repeat-containing 3 (BIRC3) UniProt Accession ID: Q13489 baculoviral IAP repeat-containing 4 (BIRC4)
- P2: symbol S_8; initial 0; levels 0-1. T cell activation signal stimulation
- TCR: symbol S_9; initial 0; levels 0-1. Zeta-chain (TCR) associated protein kinase 70kDa [Homo sapiens(human)] UniProt ID: Q6ISU1 Gene Name: ZAP70 NCBI Gene ID: 7535 T Cell Receptor complex coreceptors in CD8 cells For more info: http://www.ncbi.nlm.nih.gov/mesh/68019672
- Fas: symbol S_10; initial 0; levels 0-1. Fas (TNF receptor superfamily, member 6) Uniprot ID: P25445
- Apoptosis : symbol S_11; initial 0; levels 0-1. Cell death
- Caspase: symbol S_12; initial 0; levels 0-1. Caspase3, Apoptosis cysteine related peptidase UniProt Accession ID: P42574
- IFNG : symbol S_13; initial 0; levels 0-1. Interferon, gamma [Homo sapiens(human)] UniProt Accession ID: P01579 Gene Name: IFNG NCBI Gene ID: 3458
- BID : symbol S_14; initial 0; levels 0-1. BH3 interacting domain death agonist [Homo sapiens (human)] UniProt Accession ID: P55957 Gene Name: BID Gene ID: 637
- sFas: symbol S_15; initial 0; levels 0-1. Fas (TNF receptor superfamily, member 6)
- DISC : symbol S_16; initial 0; levels 0-1. Death inducing signaling complex UniProt AcessionID: O14763 For more info: http://www.ncbi.nlm.nih.gov/mesh/?term=death+inducing+signaling+complex
- GPCR : symbol S_17; initial 0; levels 0-1. G protein coupled receptors (mouse) UniProt AccessionID: P35413
- Ceramide : symbol S_18; initial 0; levels 0-1. Ceramide, a small molecule for more info: http://www.ncbi.nlm.nih.gov/mesh/68002518

Logical rules
- MCL1: level 1 if not (S_16 = 1 or S_11 = 1); otherwise 0
   inputs: DISC  (inhibits), Apoptosis  (inhibits)
   Apoptosis and DISC inhibit MCL1.
- SMAD : level 1 if S_17 = 1 and not (S_11 = 1); otherwise 0
   inputs: Apoptosis  (inhibits), GPCR  (activates)
   GPCR activates SMAD. Apoptosis inhibits SMAD and is dominant to GPCR.
- CREB: level 1 if S_13 = 1 and not (S_11 = 1); otherwise 0
   inputs: IFNG  (activates), Apoptosis  (inhibits)
   IFNG activates CREB. Apoptosis inhibits CREB and is dominant to IFNG.
- S1P: level 1 if not (S_18 = 1 or S_11 = 1); otherwise 0
   inputs: Apoptosis  (inhibits), Ceramide  (inhibits)
   Apoptosis and Ceramide inhibit S1P.
- FLIP : level 1 if not (S_11 = 1 or S_16 = 1); otherwise 0
   inputs: DISC  (inhibits), Apoptosis  (inhibits)
   Apoptosis and DISC inhibit FLIP.
- CTLA4 : level 1 if S_9 = 1 and not (S_11 = 1); otherwise 0
   inputs: TCR (activates), Apoptosis  (inhibits)
   TCR activates CTLA4. Apoptosis inhibits CTLA4 and is dominant to TCR.
- IAP : level 1 if not (S_11 = 1 or S_14 = 1); otherwise 0
   inputs: BID  (inhibits), Apoptosis  (inhibits)
   Apoptosis and BID inhibit IAP.
- P2: level 1 if S_13 = 1 and not (S_11 = 1) or S_8 = 1 and not (S_11 = 1); otherwise 0
   inputs: IFNG  (activates), P2 (activates), Apoptosis  (inhibits)
   P2 and IFNG activate P2. Apoptosis inhibits P2 and is dominant to P2 and IFNG.
- TCR: level 1 if not (S_6 = 1 or S_11 = 1); otherwise 0
   inputs: CTLA4  (inhibits), Apoptosis  (inhibits)
   Apoptosis and CTLA4 inhibit TCR.
- Fas: level 1 if not (S_11 = 1 or S_15 = 1); otherwise 0
   inputs: sFas (inhibits), Apoptosis  (inhibits)
   Apoptosis and sFas inhibit Fas.
- Apoptosis : level 1 if S_11 = 1 or S_12 = 1; otherwise 0
   inputs: Apoptosis  (activates), Caspase (activates)
   Apoptosis and Caspase activate Apoptosis.
- Caspase: level 1 if S_16 = 1 and not (S_11 = 1) or S_14 = 1 and not (S_11 = 1 or S_7 = 1); otherwise 0
   inputs: IAP  (inhibits), BID  (activates), DISC  (activates), Apoptosis  (inhibits)
   DISC and BID activate Caspase. Apoptosis inhibits Caspase and is dominant to DISC and BID. IAP inhibits Caspase and is dominant to BID.
- IFNG : level 1 if not (S_8 = 1 or S_2 = 1 or S_11 = 1); otherwise 0
   inputs: SMAD  (inhibits), P2 (inhibits), Apoptosis  (inhibits)
   Apoptosis, SMAD, and P2 inhibit IFNG.
- BID : level 1 if not (S_1 = 1 or S_11 = 1); otherwise 0
   inputs: Apoptosis  (inhibits), MCL1 (inhibits)
   Apoptosis and MCL1 inhibits BID.
- sFas: level 1 if S_4 = 1 and not (S_11 = 1); otherwise 0
   inputs: S1P (activates), Apoptosis  (inhibits)
   S1P activates sFas. Apoptosis inhibits sFas and is dominant to S1P.
- DISC : level 1 if S_10 = 1 and not (S_5 = 1 or S_11 = 1) or S_18 = 1 and not (S_11 = 1); otherwise 0
   inputs: Fas (activates), FLIP  (inhibits), Apoptosis  (inhibits), Ceramide  (activates)
   Fas and Ceramide activate DISC. Apoptosis inhibits DISC and is dominant to both Fas and Ceramide. FLIP inhibits DISC and is dominant to Fas.'
- GPCR : level 1 if S_4 = 1 and not (S_11 = 1); otherwise 0
   inputs: S1P (activates), Apoptosis  (inhibits)
   Sip activates GPCR. Apoptosis inhibits GPCR and is dominant to SiP.
- Ceramide : level 1 if S_10 = 1 and not (S_4 = 1 or S_11 = 1); otherwise 0
   inputs: S1P (inhibits), Fas (activates), Apoptosis  (inhibits)
   Fas activates Ceramide. Apoptosis and S1p inhibit Ceramide and are dominant to Fas.